A compound

[Properties]
Formula: C27H34O11
Exact mass: 534.2101
Mol weight: 534.5523

[Classification]
Phytochemical compounds > Terpenoids > Triterpenoids (C30) > Dammarenes

The compound described above: Undulatone
KEGG compound C08787

[Cross-references]
CAS: 70993-77-0
PubChem: 10980
ChEBI: 9876
KNApSAcK: C00003735
3DMET: B02409
NIKKAJI: J20.169C
